EC 1.14.99.B5: 2-octaprenyl-6-methoxyphenol hydroxylase (BRENDA)
Synonyms: ubiH, visB
BRENDA pathways: ubiquinone biosynthesis

Nakahigashi, K.; Miyamoto, K.; Nishimura, K.; Inokuchi, H. Isolation and characterization of a light-sensitive mutant of Escherichia coli K-12 with a mutation in a gene that is required for the biosynthesis of ubiquinone (1992), J. Bacteriol., 174, 7352-7359.
Organisms: Escherichia coli
Protein: ubiH (P25534)
Substrates and products: 2-methoxy-6-(all-trans-octaprenyl)phenol + a reduced electron acceptor + oxygen -> 6-all-trans-octaprenyl-2-methoxy-1,4-benzoquinol + a reduced electron acceptor + H2O (no direct biochemical evidence for the enzymatic activity. Based on information obtained from studies with ubiquinone-deficient mutants, a pathway is proposed for ubiquinone biosynthesis in Escherichia coli. ubiH mutants accumulate small quantities of 2-octaprenyl-6-methoxyphenol and relatively large amounts of 2-octaprenylphenol)
Function: malfunction (mutation that is lethal when the cells are exposed to visible light. The photosensitive phenotype appears to be due to the accumulation of the substrate for the reaction catalyzed by the visB (ubiH) gene product); malfunction (ubiH mutants accumulate small quantities of 2-octaprenyl-6-methoxyphenol and relatively large amounts of 2-octaprenylphenol); physiological function (the enzyme catalyzes a reaction in the ubiquinone biosynthesis pathway)
Names used: ubiH; visB